A drug

Properties
- Source: Cinnamon cassia

Efficacy
- Analgesic, Antibacterial, Antipyretic, Stomachic

Name of this drug: Cinnamon twig (Non-JPS)
KEGG drug D10232
Also called: Cinamomi ramulus; Cinnamon branch; Keishi

Classification
- Therapeutic category of drugs in Japan > 5  Crude drugs and Chinese medicine formulations > 51  Crude drugs > 510  Crude drugs > 5100  Crude drugs
- Risk category of Japanese OTC drugs > Third-class OTC drugs > Crude drugs > Cinnamon twig
- Crude drugs > Other flowering plants > Lauraceae (laurel family)
- Drugs listed in the Japanese Pharmacopoeia > Crude drugs (non-JPS)

Comment
- Lauraceae (laurel family) Cinnamon cassia twig; Standards for non-pharmacopoeial crude drugs
- Therapeutic category: 5100
- Product: D10232<JP>

Cross-references
- PubChem: 163312263
